MNXR183572: glutathionyl-hydroquinone reductase

Reaction: toluquinol (MNXM149207) = glutathione (MNXM490899) + 6-(glutathion-S-yl)-2-methylhydroquinone (MNXM98439)
Not balanced or not checked.
Compounds:
- toluquinol (MNXM149207; chebi:133842), C7H8O2, charge 0, SMILES CC1=C(O)C=CC(O)=C1
- glutathione (MNXM490899; chebi:57925), C10H16N3O6S, charge -1, SMILES [NH3+][C@@H](CCC(=O)N[C@@H](CS)C(=O)NCC(=O)[O-])C(=O)[O-]
- 6-(glutathion-S-yl)-2-methylhydroquinone (MNXM98439; metacycM:CPD0-2511), C17H22N3O8S, charge -1, SMILES CC1=C(O)C(SC[C@H](NC(=O)CC[C@H]([NH3+])C(=O)[O-])C(=O)NCC(=O)[O-])=CC(O)=C1
EC numbers: 1.8.5.7 (glutathionyl-hydroquinone reductase)

The same reaction in each source database:
- ModelSEED rxn40614: GSH + 6-(glutathion-S-yl)-2-methylhydroquinone = 1,4-dihydroxy-2-methylbenzene
